Organism: Xylanibacter ruminicola (strain ATCC 19189 / DSM 19721 / CIP 105475 / JCM 8958 / 23) (Prevotella ruminicola)

Member: Carbohydrate acetyl esterase/feruloyl esterase, gene axe1-6A (PRU_2707), UniProt D5EXZ4, EC 3.1.1.-, 3.1.1.73
  feruloyl-polysaccharide + H2O = ferulate + polysaccharide. PMID:21742923
  Evidence for the pathway: experimental (PMID:21742923)
Member: Acetyl esterase Axe7A, gene axe7A (PRU_2678), UniProt D5EXI2, EC 3.1.1.-
  Function: Involved in degradation of plant cell wall polysaccharides. Has acetyl esterase activity towards a broad range of substrates including xylose-tetraacetate, 4-O-methylumbelliferyl acetate, glucose-pentaacetate, cephalosporin C, and acetylated xylo-oligosaccharides smaller than xylo-heptaose. Displays no detectable activity on polymeric acetylated xylan.
  Evidence for the pathway: experimental (PMID:21742923)
Member: Acetylxylan esterase, gene axeA1 (PRU_2212), UniProt D5EV35, EC 3.1.1.72
  Deacetylation of xylans and xylo-oligosaccharides. PMID:21742923
  Evidence for the pathway: experimental (PMID:21742923)
Member: Xylan 1,4-beta-xylosidase, gene xyl3A (PRU_2730), UniProt D5EY15, EC 3.2.1.37, 3.2.1.55
  Hydrolysis of (1->4)-beta-D-xylans, to remove successive D-xylose residues from the non-reducing termini. PMID:19304844
  Hydrolysis of terminal non-reducing alpha-L-arabinofuranoside residues in alpha-L-arabinosides. PMID:19304844
  Evidence for the pathway: experimental (PMID:19304844)
Member: Endo-1,4-beta-xylanase/feruloyl esterase, gene xyn10D-fae1A (PRU_2728), UniProt D5EY13, EC 3.2.1.8, 3.1.1.73
  Endohydrolysis of (1->4)-beta-D-xylosidic linkages in xylans. PMID:19304844, PMID:21742923
  feruloyl-polysaccharide + H2O = ferulate + polysaccharide. PMID:19304844, PMID:21742923
  Function: Involved in degradation of plant cell wall polysaccharides. Has endo-xylanase activity towards substrates such as oat spelt xylan (OSX), acetylated xylo-oligosaccharides and acetylated xylan, producing primarily xylobiose; cannot hydrolyze xylobiose to xylose. Also has feruloyl esterase activity, releasing ferulic acid from methylferulate, and from the more natural substrates wheat bran, corn fiber, and XOS(FA,Ac), a corn fiber-derived substrate enriched in O-acetyl and ferulic acid esters. Exhibits negligible acetyl esterase activity on sugar acetates. Acts synergistically with Xyl3A to increase the release of xylose from xylan. Does not possess endoglucanase or mannanase activities since it is not able to hydrolyze carboxymethyl cellulose and locust bean gum.
  Evidence for the pathway: experimental (PMID:19304844, PMID:21742923)

Pathway: xylan degradation (glycan degradation) in Xylanibacter ruminicola (strain ATCC 19189 / DSM 19721 / CIP 105475 / JCM 8958 / 23) (Prevotella ruminicola).
